# NarP regulon

Organism: Photorhabdus luminescens subsp. laumondii TTO1
Source: RegPrecise 3
Regulator type: Transcription factor
Regulation mode: activator (repressor)
Size: 1 genes in 1 operons
Method: comparative genomics reconstruction; positions are relative to the first gene's start codon

Regulated operons:
Operon ompW
  Site: TTCTAATATATGAGTA at -55 (score 3.8)
  ompW (plu2478): Outer membrane protein W precursor

Biological process: Nitrate and nitrite respiration
Effector: Nitrate; Nitrite
Regulator family: LuxR
Regulator locus tag: plu2720
Regulog: NarP - Enterobacteriales
